Type: protein
Organism: Homo sapiens

Targets:
1. [this protein] increases the expression of ITGA11. PMID 16300938
2. [this protein] increases the expression of ASNS by transcriptional regulation. PMID 11867623
3. [this protein] increases the expression of CADM1 by transcriptional regulation (indirect). PMID 18794147
4. [this protein] increases the expression of CBS by transcriptional regulation (indirect). PMID 12427542
5. [this protein] increases the expression of CYP27A1 by transcriptional regulation (indirect). PMID 11867220
6. [this protein] increases the expression of FMR1 by transcriptional regulation (indirect). PMID 15479157
7. [this protein] increases the expression of HGF by transcriptional regulation. PMID 9223667
8. [this protein] increases the expression of IFITM5 by transcriptional regulation (indirect). PMID 23530031
9. [this protein] increases the expression of KLK3 by transcriptional regulation. PMID 15708372
10. [this protein] increases the expression of PCYT1A by transcriptional regulation. PMID 10744779
11. [this protein] increases the expression of SCNN1A by transcriptional regulation (indirect). PMID 12684058
12. [this protein] increases the expression of SLC19A3 by transcriptional regulation (indirect). PMID 15217784
13. [this protein] increases the expression of SLC9A3 by transcriptional regulation (indirect). PMID 16464174
14. [this protein] represses the expression of LORICRIN by transcriptional regulation (indirect). PMID 12200429
15. [this protein] represses the expression of MAOB by transcriptional regulation (indirect). PMID 11259630
16. [this protein] represses the expression of SOX18 by transcriptional regulation (indirect). PMID 18496767

Regulator: SP3
Identifier: Q02447
Protein name: Transcription factor Sp3